Arginine and proline metabolism in Acinetobacter baumannii AB5075
Subsystem of Curated model of A. baumannii AB5075 (BioModels MODEL2406250009), a genome-scale metabolic model of Acinetobacter baumannii AB5075. It holds 35 reactions and 39 genes.
The model assigns no subsystems; reactions are grouped by the KEGG pathway of their KEGG reaction, so a group may be only a fragment of its pathway.

reaction | equation | compartment | EC | gene rule | PMID
ACODA: Acetylornithine deacetylase | N2-Acetyl-L-ornithine + H2O => Acetate + Ornithine | cytosol | 3.5.1.16, 3.5.1.14 | - | -
OCBT: Ornithine carbamoyltransferase | Carbamoyl phosphate + Ornithine <=> L-Citrulline + H+ + Phosphate | cytosol | 2.1.3.3 | ABUW_1730 | -
ARGSS: Argininosuccinate synthase | L-Aspartate + ATP + L-Citrulline => AMP + N(omega)-(L-Arginino)succinate + H+ + Diphosphate | cytosol | 6.3.4.5 | ABUW_2823 | -
ARGSL: Argininosuccinate lyase | N(omega)-(L-Arginino)succinate <=> L-Arginine + Fumarate | cytosol | 4.3.2.1 | ABUW_2823 or ABUW_3617 | -
AST: Arginine succinyltransferase | L-Arginine + Succinyl-CoA => CoA + H+ + N2-Succinyl-L-arginine | cytosol | 2.3.1.109 | ABUW_0352 or ABUW_2799 | -
SADH: Succinylarginine dihydrolase | 2 H+ + 2 H2O + N2-Succinyl-L-arginine => CO2 + 2 Ammonium + N2-Succinyl-L-ornithine | cytosol | 3.5.3.23 | ABUW_0351 or ABUW_0354 | -
SOTA: Succinylornithine transaminase | 2-Oxoglutarate + N2-Succinyl-L-ornithine => L-Glutamate + N2-Succinyl-L-glutamate 5-semialdehyde | cytosol | 2.6.1.81 | ABUW_0351 or ABUW_2800 | -
ACGS: N-acetylglutamate synthase | Acetyl-CoA + L-Glutamate => N-Acetyl-L-glutamate + CoA + H+ | cytosol | 2.3.1.1 | ABUW_3223 or ABUW_3852 | -
ACGK: Acetylglutamate kinase | N-Acetyl-L-glutamate + ATP => N-Acetyl-L-glutamyl 5-phosphate + ADP | cytosol | 2.7.2.8 | ABUW_3040 | -
AGPR: N-acetyl-g-glutamyl-phosphate reductase | N-Acetyl-L-glutamate 5-semialdehyde + NADP+ + Phosphate <=> N-Acetyl-L-glutamyl 5-phosphate + H+ + NADPH | cytosol | 1.2.1.38 | ABUW_1811 | -
ORNTAC: Ornithine transacetylase | N2-Acetyl-L-ornithine + L-Glutamate <=> N-Acetyl-L-glutamate + Ornithine | cytosol | 2.3.1.35 | ABUW_0998 or ABUW_3223 | -
ORNTAC_1: Ornithine transacetylase | N2-Acetyl-L-ornithine + L-Glutamate <=> N-Acetyl-L-glutamate + L Ornithine | cytosol | 2.3.1.35 | - | -
ORNTA: Ornithine transaminase | 2-Oxoglutarate + Ornithine => L-Glutamate + L-Glutamate 5-semialdehyde | cytosol | 2.6.1.13 | ABUW_1782 | -
G5SADs: L-glutamate 5-semialdehyde dehydratase (spontaneous) | L-Glutamate 5-semialdehyde => 1-Pyrroline-5-carboxylate + H+ + H2O | cytosol | - | none (spontaneous) | -
P5CD: 1-pyrroline-5-carboxylate dehydrogenase | 1-Pyrroline-5-carboxylate + 2 H2O + NAD+ => L-Glutamate + H+ + NADH | cytosol | 1.5.1.12, 1.2.1.88 | ABUW_2287 | -
ACOTA: Acetylornithine transaminase | N2-Acetyl-L-ornithine + 2-Oxoglutarate <=> N-Acetyl-L-glutamate 5-semialdehyde + L-Glutamate | cytosol | 2.6.1.11 | ABUW_1782 or ABUW_0351 or ABUW_2800 | -
GLNS: Glutamine synthetase | ATP + L-Glutamate + Ammonium => ADP + L-Glutamine + H+ + Phosphate | cytosol | 6.3.1.2 | ABUW_1207 or ABUW_1586 | -
GLUN: Glutaminase | L-Glutamine + H2O => L-Glutamate + Ammonium | cytosol | 6.3.5.5, 1.4.1.13, 1.4.7.1, 3.5.1.2, 3.5.1.38, 4.3.3.6, 6.3.4.2, 6.3.5.2, 6.3.5.4 | ABUW_2936 or ABUW_2359 or ABUW_3246 | -
GLU5K: Glutamate 5-kinase | ATP + L-Glutamate => ADP + L-Glutamate 5-phosphate | cytosol | 2.7.2.11 | ABUW_1054 | -
G5SD: Glutamate-5-semialdehyde dehydrogenase | L-Glutamate 5-phosphate + H+ + NADPH => L-Glutamate 5-semialdehyde + NADP+ + Phosphate | cytosol | 1.2.1.41 | ABUW_3389 | -
GLUDxi: Glutamate dehydrogenase  NAD | L-Glutamate + H2O + NAD+ => 2-Oxoglutarate + H+ + NADH + Ammonium | cytosol | 1.4.1.4, 1.4.1.2, 1.4.1.3 | ABUW_0350 or ABUW_2869 | -
GLUDy: Glutamate dehydrogenase (NADP) | L-Glutamate + H2O + NADP+ <=> 2-Oxoglutarate + H+ + NADPH + Ammonium | cytosol | 1.4.1.4, 1.4.1.13, 1.4.1.3 | ABUW_0350 or ABUW_2869 | -
PTRCTA: Putrescine Transaminase | 2-Oxoglutarate + Putrescine => 4-Aminobutanal + L-Glutamate | cytosol | 2.6.1.82, 2.6.1.29 | - | -
4ABUTD: 4-Aminobutyraldehyde:NAD+ oxidoreductase | 4-Aminobutanal + H2O + NADP+ => 4-Aminobutanoate + 2 H+ + NADPH | cytosol | 1.2.1.3, 1.2.1.- | ABUW_1621 | -
ABUTD: Aminobutyraldehyde dehydrogenase | 4-Aminobutanal + H2O + NAD+ => 4-Aminobutanoate + 2 H+ + NADH | cytosol | 1.2.1.3, 1.2.1.-, 1.2.1.19 | ABUW_2496 or ABUW_2802 | -
P5CR: Pyrroline-5-carboxylate reductase | 1-Pyrroline-5-carboxylate + 2 H+ + NADPH => NADP+ + L-Proline | cytosol | 1.5.1.2 | ABUW_2688 or ABUW_3272 | -
PROD2: Proline dehydrogenase | FAD + L-Proline => 1-Pyrroline-5-carboxylate + FADH2 + H+ | cytosol | 1.5.99.8, 1.5.-.- | ABUW_2287 | -
SGSAD: Succinylglutamic semialdehyde dehydrogenase | H2O + NAD+ + N2-Succinyl-L-glutamate 5-semialdehyde => 2 H+ + NADH + N2-Succinyl-L-glutamate | cytosol | 1.2.1.71 | ABUW_0353 | -
SGDS: Succinylglutamate desuccinylase | H2O + N2-Succinyl-L-glutamate => L-Glutamate + Succinate | cytosol | 3.5.1.96 | ABUW_0355 | -
ADMDC: Adenosylmethionine decarboxylase | S-Adenosyl-L-methionine + H+ => S-Adenosylmethioninamine + CO2 | cytosol | 4.1.1.50 | - | -
SPMS: Spermidine synthase | S-Adenosylmethioninamine + Putrescine => 5-Methylthioadenosine + H+ + Spermidine | cytosol | 2.5.1.16 | - | -
GGGABADr: Gamma-glutamyl-gamma aminobutyric acid dehydrogenase | Gamma-glutamyl-gamma-butyraldehyde + H2O + NADP+ <=> Gamma-glutamyl-gamma aminobutyric acid + 2 H+ + NADPH | cytosol | 1.2.1.- | ABUW_2496 | -
GGGABAH: Gamma-glutamyl-gamma-aminobutyric acid hydrolase | Gamma-glutamyl-gamma aminobutyric acid + H2O => 4-Aminobutanoate + L-Glutamate | cytosol | 3.5.1.94 | - | -
GLUNpp: Glutaminase | L-Glutamine + H2O => L-Glutamate + Ammonium | periplasm | 6.3.5.5, 1.4.1.13, 1.4.7.1, 3.5.1.2, 3.5.1.38, 4.3.3.6, 6.3.4.2, 6.3.5.2, 6.3.5.4 | ABUW_3454 | -
UREA: Urease | 2 H+ + H2O + Urea => CO2 + 2 Ammonium | cytosol | 3.5.1.5 | (ABUW_2882 and ABUW_2883) or ABUW_2880 or (ABUW_2884 and ABUW_2882 and ABUW_2880 and ABUW_2879 and ABUW_2881 and ABUW_2883 and ABUW_2885) | -

Genes: ABUW_1621, ABUW_2496, ABUW_2802, ABUW_3040, ABUW_3223, ABUW_3852, ABUW_1782, ABUW_0351, ABUW_2800, ABUW_1811, ABUW_2823, ABUW_3617, ABUW_0352, ABUW_2799, ABUW_3389, ABUW_1207, ABUW_1586, ABUW_1054, ABUW_0350, ABUW_2869, ABUW_2936, ABUW_2359, ABUW_3246, ABUW_3454, ABUW_1730, ABUW_0998, ABUW_2287, ABUW_2688, ABUW_3272, ABUW_0354, ABUW_0355, ABUW_0353, ABUW_2882, ABUW_2883, ABUW_2880, ABUW_2884, ABUW_2879, ABUW_2881, ABUW_2885